# 2alpha-Methyl-17beta-[(tetrahydro-2H-pyran-2-yl)oxy]-5alpha-androstan-3-one
KEGG compound C15422

Properties
- Formula: C25H40O3
- Exact mass: 388.2977
- Mol weight: 388.5833

Cross-references
- PubChem: 17396419
- ChEBI: 79923
- NIKKAJI: J2.794.417E
